Relations of Homo sapiens ARL8B in Comparative Toxicogenomics Database, through Pathway Commons
This database curates links between chemicals and genes. Its gene-to-gene pairs are inferred by rule, often only because both genes are linked to the same chemical, so the cited papers may not show a direct effect.

ARL8B has its expression controlled by FGF2 [PMID 37664457]; NOG [PMID 27188386]; PIK3CA [PMID 20453058].
ARL8B has its state changed by ABCC1 [PMID 12018890, 23052202, 26598702]; AQP9 [PMID 15336539, 16968895, 19100828, 23563754, 25953102, 26598702]; CSF3 [PMID 22940758, 26598702]; SLC2A1 [PMID 17064664, 26598702].
ARL8B is affected by 2,4,6-tribromophenol [PMID 31675489]; Arsenic Trioxide [PMID 26598702]; Bisphenol B [PMID 34186270]; Copper [PMID 20971185]; N(alpha)-methyl-L-tryptophan [PMID 31054353]; acrolein [PMID 32699268]; alpha-pinene [PMID 32699268]; benzo[a]pyrene [PMID 27901495]; benzo[a]pyrene diol epoxide I [PMID 19150397]; bis(2-ethylhexyl) phthalate [PMID 31163220]; bisphenol A [PMID 30903817, 31601247, 34186270, 37567409]; bisphenol F [PMID 34186270]; carbamazepine [PMID 25979313]; copper(II) sulfate [PMID 19549813]; cyclosporin A [PMID 20106945, 25562108]; diethylstilbestrol [PMID 36621641]; dorsomorphin [PMID 27188386]; doxorubicin [PMID 29803840]; formaldehyde [PMID 23649840]; hydrogen peroxide [PMID 20044591]; ivermectin [PMID 32959892]; methyl methanesulfonate [PMID 23649840]; methylmercury chloride [PMID 23179753, 26272509, 27188386]; ozone [PMID 32699268]; phenylmercury acetate [PMID 26272509, 27188386].
ARL8B is affected by polychlorobiphenyl [PMID 21334430]; sodium arsenite [PMID 20816728]; sunitinib [PMID 31533062]; testosterone [PMID 33359661]; urethane [PMID 28818685]; valproic acid [PMID 23179753, 25192806, 25979313, 26272509, 27188386, 28001369]; volatile organic compound [PMID 32699268].